A compound

## Properties
- Formula: C20H16O7
- Exact mass: 368.0896
- Mol weight: 368.34

## Reactions
- 7,9,12-Decaketide intermediate 3 <=> this compound (R09325)
- this compound + Oxygen <=> Nogalonate + H2O (R09327, EC 1.13.12.22)

## Pathways
- Biosynthesis of type II polyketide products (map01057)
- Metabolic pathways (map01100)
- Biosynthesis of secondary metabolites (map01110)

## Modules
- Type II polyketide backbone biosynthesis, acyl-CoA + malonyl-CoA => polyketide (M00778)
- Nogalavinone/aklavinone biosynthesis, deoxynogalonate/deoxyaklanonate => nogalavinone/aklavinone (M00781)

The compound described above: Deoxynogalonate
KEGG compound C18629
Also called: 12-Deoxynogalonic acid

## Cross-references
- PubChem: 124489303
- ChEBI: 81873
